RHEA:79607: a ganglioside Ac-O-7-GT3 = a ganglioside Ac-O-8-GT3

Left side:
- a ganglioside Ac-O-7-GT3 [N-acetyl-7-O-acetylneuraminosyl-(2→8)-α-N-acetylneuraminosyl-(2→8)-α-N-acetylneuraminosyl-(2→3)-β-D-galactosyl-(1→4)-β-D-glucosyl-(1↔1)-ceramide(3−)]: CHEBI:230475; formula C51H77N4O38R2, charge -3; SMILES *C(=O)N[C@@H](CO[C@@H]1O[C@H](CO)[C@@H](O[C@@H]2O[C@H](CO)[C@H](O)[C@H](O[C@]3(C(=O)[O-])C[C@H](O)[C@@H](NC(C)=O)[C@H]([C@H](O)[C@@H](CO)O[C@]4(C(=O)[O-])C[C@H](O)[C@@H](NC(C)=O)[C@H]([C@H](O)[C@@H](CO)O[C@]5(C(=O)[O-])C[C@H](O)[C@@H](NC(C)=O)[C@H]([C@H](OC(C)=O)[C@H](O)CO)O5)O4)O3)[C@H]2O)[C@H](O)[C@H]1O)[C@@H](*)O
Right side:
- a ganglioside Ac-O-8-GT3 [N-acetyl-8-O-acetylneuraminosyl-(2→8)-α-N-acetylneuraminosyl-(2→8)-α-N-acetylneuraminosyl-(2→3)-β-D-galactosyl-(1→4)-β-D-glucosyl-(1↔1)-ceramide(3−)]: CHEBI:230476; formula C51H77N4O38R2, charge -3; SMILES *C(=O)N[C@@H](CO[C@@H]1O[C@H](CO)[C@@H](O[C@@H]2O[C@H](CO)[C@H](O)[C@H](O[C@]3(C(=O)[O-])C[C@H](O)[C@@H](NC(C)=O)[C@H]([C@H](O)[C@@H](CO)O[C@]4(C(=O)[O-])C[C@H](O)[C@@H](NC(C)=O)[C@H]([C@H](O)[C@@H](CO)O[C@]5(C(=O)[O-])C[C@H](O)[C@@H](NC(C)=O)[C@H]([C@H](O)[C@@H](CO)OC(C)=O)O5)O4)O3)[C@H]2O)[C@H](O)[C@H]1O)[C@@H](*)O
Reaction SMILES (left to right): *C(=O)N[C@@H](CO[C@@H]1O[C@H](CO)[C@@H](O[C@@H]2O[C@H](CO)[C@H](O)[C@H](O[C@]3(C(=O)[O-])C[C@H](O)[C@@H](NC(C)=O)[C@]([H])([C@H](O)[C@@H](CO)O[C@]4(C(=O)[O-])C[C@H](O)[C@@H](NC(C)=O)[C@]([H])([C@H](O)[C@@H](CO)O[C@]5(C(=O)[O-])C[C@H](O)[C@@H](NC(C)=O)[C@]([H])([C@H](OC(C)=O)[C@H](O)CO)O5)O4)O3)[C@H]2O)[C@H](O)[C@H]1O)[C@@H](*)O>>*C(=O)N[C@@H](CO[C@@H]1O[C@H](CO)[C@@H](O[C@@H]2O[C@H](CO)[C@H](O)[C@H](O[C@]3(C(=O)[O-])C[C@H](O)[C@@H](NC(C)=O)[C@]([H])([C@H](O)[C@@H](CO)O[C@]4(C(=O)[O-])C[C@H](O)[C@@H](NC(C)=O)[C@]([H])([C@H](O)[C@@H](CO)O[C@]5(C(=O)[O-])C[C@H](O)[C@@H](NC(C)=O)[C@]([H])([C@H](O)[C@@H](CO)OC(C)=O)O5)O4)O3)[C@H]2O)[C@H](O)[C@H]1O)[C@@H](*)O
Status: preliminary, chemically balanced.
Comment: This reaction can occur spontaneously
General form of 1 reaction(s):
- a ganglioside Ac-O-7-GT3(d18:1(4E)) = a ganglioside Ac-O-8-GT3(d18:1(4E)) (RHEA:79767)

Literature: PMID:18677580
